EC 2.7.13.3: histidine kinase (BRENDA) (part 4 of 16)
Names used in Escherichia coli: sensor protein uhpB [Welch 2002, Burland 1993, Friedrich 1987, Island 1992]; sensor protein zraS [Welch 2002, Blattner 1993, Leonhartsberger 2001, Stoker 1989, Perna 2001, Blattner 1997]; ENVZ [Comeau 1985, Khorchid 2006, Ferris 2014]; histidine autokinase CheA [McEvoy 1996, Zhou 1997]; chemotaxis-specific histidine autokinase CheA [Zhou 1997]; sensor protein rcsC (capsular synthesis regulator) [Jayaratne 1993, Stout 1990, Blattner 1997, Itoh 1996]; HydH [Leonhartsberger 2001, Stoker 1989]; sensor kinase dpiB (sensor kinase citA) [Ingmer 1998, Blattner 1997, Oshima 1996]; ornithine decarboxylase antizyme [Canellakis 1993]; histidine kinase EnvZ [Khorchid 2005, Qin 2003, Cai 2003]; histidine kinase PilS [Boyd 2000]; histidine kinase [Khorchid 2006]; UhpB [Khorchid 2006, Buelow 2010]; DcuS [Etzkorn 2008, Scheu 2008]; DcuS is a member of the periplasmic sensing histidine kinases [Etzkorn 2008]; multidomain membrane sensor kinase [Etzkorn 2008]; TMAO reductase S [Moore 2009]; TorS [Moore 2009, Buelow 2010]; TorS (sensor histidine kinase) [Moore 2009]; trimethylamine-N-oxide reductase S [Moore 2009]; AtoS [Filippou 2008]; AtoS-AtoC two-component signal transduction system [Filippou 2008]; CitA [Scheu 2008]; sensory histidine kinase [Scheu 2008]; CpxA [Buelow 2010, Bouillet 2020, Mechaly 2017]; EvgS [Buelow 2010, Eguchi 2014, Sen 2017]; KdpD [Buelow 2010]; NarX [Cheung 2009b]; nitrate-responsive histidine kinase [Cheung 2009b]; CusS [Affandi 2016, Gudipaty 2014]; sensor protein EvgS [Sen 2017]; RcsC [Sato 2017]; sensor histidine kinase CpxA [Mechaly 2017]

Protein in Bacillus subtilis: spaK (P33113) [Klein 1994, Klein 1993, Geiger 2017]; cssS (O32193) [Hyyrylainen 2001, Medina 1997, Wipat 1998]; cssS (O32193), citS (O34427), degS (P13799), kinA (P16497), phoR (P23545), cheA (P29072), resE (P35164), kinC (P39764), kinB (Q08430), walK (Q45614) [Kunst 1997]; citS (O34427) [Yamamoto 2000, Yamamoto 1997b]; degS (P13799) [Henner 1988, Kunst 1988, Tanaka 1988]; kinA (P16497) [Antoniewski 1990, Perego 1989]; phoR (P23545) [Lapidus 1997, Seki 1988]; cheA (P29072) [Fuhrer 1991]; resE (P35164) [Sorokin 1993, Sun 1996]; kinC (P39764) [Kobayashi 1995, LeDeaux 1995, Winters 1996]; kinB (Q08430) [Oudega 1997, Trach 1993]; walK (Q45614) [Fabret 1998, Fukuchi 2000, Fukushima 2011]; kinA (P16497) (strain 1A40) [Lee 2008]; walK (Q45614) (wild-type strain JH642 and conditional ftsZ expression strain KP444, gene yycG) [Fukushima 2008]; studied in [Kim 2010, Jacques 2008, Cunningham 2009, Buelow 2010]; desK (O34757) [Albanesi 2009, Trajtenberg 2010, Bortolotti 2020]; kinD (O31671) (NCIB3610) [Shemesh 2013]; competent NCIB 3610 strains PY79 and DK1042 comIQ12L [Devi 2015]
Natural substrates and products in Bacillus subtilis: enzyme is responsible for regulation of subtilin biosynthesis [Klein 1994, Klein 1993]; two-component regulatory system CssR-CssS, is required for the cell to survive the severe secretion stress caused by a combination of high-level production of the alpha-amylase AmyQ and reduced levels of the extracytoplasmic folding factor PrsA. The Css system is required to degrade misfolded exported proteins at the membrane-cell wall interface. CssS represents the first identified sensor for extracytoplasmic protein misfolding in a Gram-positive eubacterium [Hyyrylainen 2001]; the CitST two-component system regulates the expression of the Mg-citrate transporter in Bacillus subtilis [Yamamoto 2000]; mediates the transfer of phosphate to the Spo0A and Spo0F sporulation regulatory proteins [Perego 1989]; the enzyme is a regulator of chemotaxis [Fuhrer 1991]; activation role for ResD, and to a lesser extent ResE, in global regulation of aerobic and anaerobic respiration in Bacillus subtilis [Sun 1996]; ATP + a protein -> ADP + a phosphoprotein (kinase of the alternate pathway for phosphorylating the SpoOF protein) [Trach 1993]; ATP + a protein -> ADP + a phosphoprotein (the two-component signal transduction system yycF/yycG is essential for growth of Bacillus subtilis) [Fabret 1998]; ATP + a protein -> ADP + a phosphoprotein (the essential two-component regulatory system yycF/yycG modulates expression of the ftsAZ operon in Bacillus subtilis) [Fukuchi 2000]; the N-terminal Per-ARNT-Sim domain plays a critical role in the catalytic activity of this enzyme, a significant decrease occurs of the autophosphorylation rate of a KinA protein lacking this domain [Lee 2008]; ATP + YycF -> ADP + phospho-YycF (the formation of the division septum is necessary for YycG phosphorylation of YycF) [Fukushima 2008]; The sensor histidine kinase YycG acts in a two-component system with response regulator/transcription factor YycF in Bacillus subtilis controling the synthesis of autolysins and autolysin inhibitors, that function in cell wall remodelling and cell separation, YycG sensor histidine kinase is a component of and perceives infirmation at the division septum in growing cells constituting a positive feedback loop, that serves to co-ordinate cell division with cell wall homeostasis, overview [Fukushima 2008]; ATP + protein L-histidine -> ADP + protein N-phospho-L-histidine [Albanesi 2009, Shemesh 2013, Trajtenberg 2010]; ATP + Spo0A L-histidine -> ADP + Spo0A N-phospho-L-histidine [Shemesh 2013]
Substrates and products in Bacillus subtilis: mediates the transfer of phosphate to the Spo0A and Spo0F sporulation regulatory proteins. Spo0F protein is a much better phosphoreceptor for this kinase than Spo0A protein in vitro [Perego 1989]; protein + ATP -> ? (autophosphorylation) [Perego 1989]; KinA performs autophosphorylation [Lee 2008]; ATP + YycF -> ADP + phospho-YycF (a response regulator/transcription factor) [Fukushima 2008]; ATP + Spo0F protein L-histidine -> ADP + Spo0F protein N-phospho-L-histidine [Cunningham 2009]; the enzyme performs catalytic autophosphorylation, mechanism and kinetics, overview. DesK displays a compact structure at the ATP-binding pocket: the ATP lid loop is short with no secondary structural organization and becomes ordered upon ATP loading. Sequence conservation mapping onto the molecular surface, semi-flexible protein-protein docking simulations, and structure-based point mutagenesis present a specific domain-domain geometry during autophosphorylation catalysis. In vitro, DesKC catalyzes three different reactions depending on the phosphorylation states of the partners: its own phosphorylation, phosphotransfer to DesR, and dephosphorylation of phospho-DesR. Protein-protein docking and modelling of the enzyme in autophosphorylation state, residues involved in domain-domain interaction modulate catalysis, overview [Trajtenberg 2010]; YycG interacts with the latter stage cell division proteins DivIB, Pbp2B and FtsL [Fukushima 2011]
Cofactors in Bacillus subtilis: ATP [Lee 2008, Fukushima 2008, Cunningham 2009, Buelow 2010, Albanesi 2009, Shemesh 2013]; ATP (DesK displays a compact structure at the ATP-binding pocket: the ATP lid loop is short with no secondary structural organization and becomes ordered upon ATP loading. Sequence conservation mapping onto the molecular surface, semi-flexible protein-protein docking simulations, and structure-based point mutagenesis present a specific domain-domain geometry during autophosphorylation catalysis) [Trajtenberg 2010]
Metals and ions in Bacillus subtilis: Mg2+ [Lee 2008, Fukushima 2008]; Mg2+ (required) [Shemesh 2013, Trajtenberg 2010]
Activators (+) in Bacillus subtilis: KinC becomes active by forming a homotetramer via the N-terminal PAS domain, but its activity is independent of both the lipid raft and the potassium leakage [Devi 2015]; subtilin (subtilin activates the two-component system SpaRK of Bacillus subtilis to autoinduce its biosynthesis. Amino acid position 20 is crucial for SpaK activation by subtilin. An engineered nisin molecule with phenylalanine at position 20 (nisin N20F) is able to activate SpaK in a specific manner. In combination with the N-terminal tryptophan of subtilin (nisin I1W/N20F), SpaK autoinduction reaches almost the level of subtilin-mediated autoinduction. The overall structure of subtilin is also important for its association with the histidine kinase. The destruction of the second lanthionine ring (subtilin C11A, ring B), as well as mutations that interfere with the flexibility of the hinge region located between lanthionine rings C and D (subtilin L21P/Q22P), abolish SpaK autoinduction. The C-terminal part of subtilin is needed for efficient SpaK autoinduction, but the destruction of lanthionine rings D and E has no measurable impact) [Geiger 2017]
Inhibitors (-) in Bacillus subtilis: kinase inhibitor protein (the kinase inhibitor protein KipI prevents sporulation by binding KinA and inhibiting the autophosphorylation reaction) [Jacques 2008]; suppressor of dnaA (Sda, inhibits KinA by directly binding to the autokinase domain) [Jacques 2008]; KipI [Cunningham 2009]; Sda [Cunningham 2009, Buelow 2010]; KipA [Buelow 2010]; YycH (an extracytoplasmic membrane anchored protein. Enzyme YycG activity in non-dividing cells is suppressed by its interaction with YycH and YycI. YycG regulation is accomplished through its transmembrane and extra-membrane domains interacting with the membrane associated YycH and YycI proteins that do not localize to the divisome) [Fukushima 2011]; YycI (an extracytoplasmic membrane anchored protein. Enzyme YycG activity in non-dividing cells is suppressed by its interaction with YycH and YycI. YycG regulation is accomplished through its transmembrane and extra-membrane domains interacting with the membrane associated YycH and YycI proteins that do not localize to the divisome) [Fukushima 2011]
KM in Bacillus subtilis: Michaelis-Menten kinetics [Trajtenberg 2010]
Specific activity in Bacillus subtilis: 1.3 µmol/min/mg (KinA autophosphorylation, purified recombinant mutant I95A) [Lee 2008]; 2.3 µmol/min/mg (KinA autophosphorylation, purified recombinant wild-type enzyme) [Lee 2008]; 2.8 µmol/min/mg (KinA autophosphorylation, purified recombinant mutant I108A) [Lee 2008]; 4 µmol/min/mg (KinA autophosphorylation, purified recombinant mutant Y29A) [Lee 2008]
Function in Bacillus subtilis: physiological function (histidine kinase KinA promotes the initiation of sporulation when nutrients are limiting) [Cunningham 2009]; evolution (glycerol and manganese have a similar biofilm-promoting effect in two related Bacillus species, Bacillus licheniformis and Bacillus cereus, indicating that the biofilm-promoting effect of GM is conserved in Bacillus species) [Shemesh 2013]; malfunction (the DELTAkinD mutant (and less significantly the DELTAkinC mutant) has the most defective phenotype, while all other kin kinase mutants are able to respond to the addition of GM by forming robust biofilm) [Shemesh 2013]; metabolism (biofilm formation depends on the synthesis of an extracellular matrix, which is indirectly regulated by the transcriptional regulator Spo0A. The activity of Spo0A depends on its phosphorylation state. Low and intermediate levels of phosphorylated Spo0A lead to induction of the epsA-O and tapA operons, which results in production of the extracellular matrix and thus biofilm formation, while at high levels, the matrix genes are repressed. The level of phosphorylated Spo0A is controlled by a network of kinases and phosphatases, which respond to environmental and physiological signals. Biofilm formation of Bacillus subtilis in LB medium is triggered by a combination of glycerol and manganese via KinD sensoring. The kinase KinD contains an extracellular domain, so called CACHE domain, for sensing small chemical molecules released from plant host during colonization. The glpK-encoded glycerol kinase and glpF encoded glycerol transport facilitator are critical in utilization of glycerol as a carbon source) [Shemesh 2013]; metabolism (five distinct sensor kinases (KinA, KinB, KinC, KinD, and KinE) have the capability of transferring a phosphoryl group into the phosphorelay to control the level of phosphorylated transcriptional regulator Spo0A present at any moment in the cell) [Shemesh 2013]; KinD is located upstream of Spo0A and AbrB in the pathway. CACHE is present in many bacterial sensory histidine kinases and is capable of sensing small molecules, often in the presence of cofactors, such as metal ions [Shemesh 2013]; physiological function (KinD is a principal histidine kinase for sensing the presence of GM, exclusively by its extracellular CACHE domain. A combination of glycerol and manganese promotes multicellular development by Bacillus subtilis. The strong biofilm-stimulating activity in response to the addition of a combination of glycerol and manganese is indeed due to upregulation of the matrix genes mediated mainly by the histidine kinase KinD) [Shemesh 2013]
Function in Bacillus subtilis: physiological function (the activity of transcriptional regulator Spo0A depends on its phosphorylation state. The level of phosphorylated Spo0A is controlled by a network of kinases and phosphatases, which respond to environmental and physiological signals. KinD is a principal histidine kinase responsible for sensing the presence of glycerol and manganese, which trigger biofilm formation of Bacillus subtilis in LB medium, exclusively by its extracellular CACHE sensor domain. The biofilm-promoting effect of glycerol and manganese is mediated mainly by the histidine kinase KinD) [Shemesh 2013]; evolution (the class I enzyme DesK belongs to the HK family HPK7, which includes the nitrogen metabolism regulators NarX/Q and the antibiotic sensor LiaS among other important sensor kinases) [Trajtenberg 2010]; protein-protein docking analysis of the catalytic domain with the dimerization DHp domain of DesK, the C-terminal part of the ATP lid interacts with helix alpha1 of the DHp, through hydrogen bonds between His335 and Asp289 as well as Gly199 with Lys333, overview [Trajtenberg 2010]; physiological function (DesK is a sensor histidine kinase that allows Bacillus subtilis to respond to cold shock, triggering the adaptation of membrane fluidity via transcriptional control of a fatty acid desaturase. The transmembrane region can sense temperature-modulated fluidity changes of lipid bilayers, transmitting the signal toward the C-terminal cytoplasmic catalytic core of about 220 residues. The cold thermal stimulus is detected by DesK, which then interacts with its cognate response regulator, DesR, constituting a canonical two-component system, TCS) [Trajtenberg 2010]; metabolism (in response to starvation, Bacillus subtilis cells differentiate into different subsets, undergoing cannibalism, biofilm formation or sporulation. These processes require a multiple component phosphorelay, wherein the master regulator Spo0A is activated upon phosphorylation by one or a combination of five histidine kinases (KinA-KinE) via two intermediate phosphotransferases, Spo0F and Spo0B. KinC controls the expression of cannibalism genes in a manner independent of surfactin andthe bacterial flotillin-like proteins FloT and FloA) [Devi 2015]; the N-terminal transmembrane domain is dispensable but the PAS domain is needed for the kinase activity [Devi 2015]; physiological function (enzyme KinC regulates cannibalism and biofilm formation, and activates the expression of cannibalism genes in response to starvation in a manner dependent on phosphorelay. KinC activity and the membrane localization are independent of both the lipid raft marker proteins FloTA and cytoplasmic potassium concentration. KinC becomes active by forming a homotetramer via the N-terminal PAS domain) [Devi 2015]
Function in Bacillus subtilis: malfunction (N-terminal truncations of YycG lose negative regulation of their activity, phenotypes, overview. Truncated YycG constructs fail to co-immunoprecipitate with the regulatory proteins YycH and YycI. Deletion or depletion of later stage cell division proteins does not perturb YycG localization) [Fukushima 2011]; physiological function (The enzyme YycG is part of the two-component signal transduction system YycFG or WalRK. The YycG (WalK) sensor histidine kinase coordinates cell wall remodeling with cell division in Gram-positive bacteria by controlling the transcription of genes for autolysins and their inhibitors. The essential enzyme YycG senses cell division and is enzymatically activated by associating with the divisome at the division septum. The cytoplasmic PAS domain of this multidomain trans-membrane kinase is a determining factor translocating the kinase to the division septum. YycG activity in non-dividing cells is suppressed by its interaction with YycH and YycI and its activation is coordinated to cell division in dividing cells by specific interactions that occur within the divisome. This regulation is accomplished through its transmembrane and extra-membrane domains interacting with the membrane associated YycH and YycI proteins that do not localize to the divisome. Signaling by YycG involves later stage cell division proteins, overview) [Fukushima 2011]; physiological function (a helix linking the transmembrane region with the cytoplasmic catalytic domain is involved in DesK pH sensing. This helix contains several glutamate, lysine, and arginine residues At neutral pH, the linker forms an alpha helix that is stabilized by hydrogen bonds in the i, i + 4 register and favors the kinase state. At low pH, protonation of glutamate residues breaks salt bridges, which results in helix destabilization and interruption of signaling. This mechanism inhibits unsaturated fatty acid synthesis and rigidifies the membrane when Bacillus subtilis grows in acidic conditions) [Bortolotti 2020]
Expression in Bacillus subtilis: up-regulated (DesK is cold-activated) [Albanesi 2009]
Localisation in Bacillus subtilis: YycG is located at the division septum in growing cells, YycG localization is dependent upon FtsZ, but independent of YycH and YycI [Fukushima 2008]; membrane [Kim 2010, Bortolotti 2020]; membrane (the enzyme structure displays an N-terminal sensor domain (about 150 residues) with almost no extracellular region, other than the loops that connect the four or five transmembrane segments) [Trajtenberg 2010]; the enzyme has a C-terminal cytoplasmic catalytic core of about 220 residues [Trajtenberg 2010]; cell membrane (KinC localizes as puncta along the cell membrane in a manner independent of FloTA proteins, localization pattern of GFP-tagged KinC, overview. KinC does not localize at specific sites on membrane under the conditions tested) [Devi 2015]; cell septum (division septum, a cytoplasmic domain of YycG is sufficient for septum localization. All recombinant truncated YycG constructs including the shortest one that featured only the cytoplasmic PAS and the two catalytic HisKA and HATPase domains retain the ability to localize to the septum) [Fukushima 2011]; membrane (the YycG kinase is associated in the membrane as a complex with YycH and YycI through interaction of their transmembrane domains) [Fukushima 2011]
Post-translational modification in Bacillus subtilis: phosphoprotein (autophosphorylation) [Perego 1989]; phosphoprotein (KinA performs autophosphorylation) [Lee 2008]; phosphoprotein [Cunningham 2009, Buelow 2010, Albanesi 2009]

References:
[Klein 1994] Klein, C.; Entian, K.D. Genes involved in self-protection against the lantibiotic subtilin produced by Bacillus subtilis ATCC 6633 (1994), Appl. Environ. Microbiol., 60, 2793-2801.
[Welch 2002] Welch, R.A.; Burland, V.; Plunkett, G.III; Redford, P.; Roesch, P.; Rasko, D.; Buckles, E.L.; Liou, S.R.; Boutin, A.; Hackett, J.; Stroud, D.; Mayhew, G.F.; Rose, D.J.; Zhou, S.; Schwartz, D.C.; Perna, N.T.; Mobley, H.L.T.; Donnenberg, M.S.; Blattner, F.R. Extensive mosaic structure revealed by the complete genome sequence of uropathogenic Escherichia coli (2002), Proc. Natl. Acad. Sci. USA, 99, 17020-17024.
[Hyyrylainen 2001] Hyyrylainen, H.L.; Bolhuis, A.; Darmon, E.; Muukkonen, L.; Koski, P.; Vitikainen, M.; Sarvas, M.; Pragai, Z.; Bron, S.; van Dijl, J.M.; Kontinen, V.P. A novel two-component regulatory system in Bacillus subtilis for the survival of severe secretion stress (2001), Mol. Microbiol., 41, 1159-1172.
[Kunst 1997] Kunst, F.; Ogasawara, N.; Moszer, I.; et al The complete genome sequence of the gram-positive bacterium Bacillus subtilis (1997), Nature, 390, 249-256.
[Medina 1997] Medina, N.; Vannier, F.; Roche, B.; Autret, S.; Levine, A.; Seror, S.J. Sequencing of regions downstream of addA (98 degrees) and citG (289 degrees) in Bacillus subtilis (1997), Microbiology, 143, 3305-3308.
[Wipat 1998] Wipat, A.; Brignell, S.C.; Guy, B.J.; et al. The yvsA-yvqA (293 degrees-289 degrees) region of the Bacillus subtilis chromosome containing genes involved in metal ion uptake and a putative sigma factor (1998), Microbiology, 144, 1593-1600.
[Yamamoto 2000] Yamamoto, H.; Murata, M.; Sekiguchi, J. The CitST two-component system regulates the expression of the Mg-citrate transporter in Bacillus subtilis (2000), Mol. Microbiol., 37, 898-912.
[Yamamoto 1997b] Yamamoto, H.; Uchiyama, S.; Nugroho, F.A.; Sekiguchi, J. Cloning and sequencing of a 35.7 kb in the 70 degree-73 degree region of the Bacillus subtilis genome reveal genes for a new two-component system, three spore germination proteins, an iron uptake system and a general stress response protein (1997), Gene, 194, 191-199.
[Comeau 1985] Comeau, D.E.; Ikenaka, K.; Tsung, K.L.; Inouye, M. Primary characterization of the protein products of the Escherichia coli ompB locus: structure and regulation of synthesis of the OmpR and EnvZ proteins (1985), J. Bacteriol., 164, 578-584.
[McEvoy 1996] McEvoy, M.M.; Muhandiram, D.R.; Kay, L.E.; Dahlquist, F.W. Structure and dynamics of a CheY-binding domain of the chemotaxis kinase CheA determined by nuclear magnetic resonance spectroscopy (1996), Biochemistry, 35, 5633-5640.
[Zhou 1997] Zhou, H.; Dahlquist, F.W. Phosphotransfer site of the chemotaxis-specific protein kinase CheA as revealed by NMR (1997), Biochemistry, 36, 699-710.
[Burland 1993] Burland, V.; Plunkett, G.; Daniels, D.L.; Blattner, F.R. DNA sequence and analysis of 136 kilobases of the Escherichia coli genome: organizational symmetry around the origin of replication (1993), Genomics, 16, 551-561.
[Friedrich 1987] Friedrich, M.J.; Kadner, R.J. Nucleotide sequence of the uhp region of Escherichia coli (1987), J. Bacteriol., 169, 3556-3563.
[Island 1992] Island, M.D.; Wei, B.Y.; Kadner, R.J. Structure and function of the uhp genes for the sugar phosphate transport system in Escherichia coli and Salmonella typhimurium (1992), J. Bacteriol., 174, 2754-2762.
[Henner 1988] Henner, D.J.; Yang, M.; Ferrari, E. Localization of Bacillus subtilis sacU(Hy) mutations to two linked genes with similarities to the conserved procaryotic family of two-component signalling systems (1988), J. Bacteriol., 170, 5102-5109.
[Kunst 1988] Kunst, F.; Debarbouille, M.; Msadek, T.; Young, M.; Mauel, C.; Karamata, D.; Klier, A.; Rapoport, G.; Dedonder, R. Deduced polypeptides encoded by the Bacillus subtilis sacU locus share homology with two-component sensor-regulator systems (1988), J. Bacteriol., 170, 5093-5101.
[Tanaka 1988] Tanaka, T.; Kawata, M. Cloning and characterization of Bacillus subtilis iep, which has positive and negative effects on production of extracellular proteases (1988), J. Bacteriol., 170, 3593-3600.
[Jayaratne 1993] Jayaratne, P.; Keenleyside, W.J.; MacLachlan, P.R.; Dodgson, C.; Whitfield, C. Characterization of rcsB and rcsC from Escherichia coli O9:K30:H12 and examination of the role of the rcs regulatory system in expression of group I capsular polysaccharides (1993), J. Bacteriol., 175, 5384-5394.
[Stout 1990] Stout, V.; Gottesman, S. RcsB and RcsC: a two-component regulator of capsule synthesis in Escherichia coli (1990), J. Bacteriol., 172, 659-669.
[Blattner 1993] Blattner, F.R.; Burland, V.; Plunkett, G.; Sofia, H.J.; Daniels, D.L. Analysis of the Escherichia coli genome. IV. DNA sequence of the region from 89.2 to 92.8 minutes (1993), Nucleic Acids Res., 21, 5408-5417.
[Leonhartsberger 2001] Leonhartsberger, S.; Huber, A.; Lottspeich, F.; Bock, A. The hydH/G Genes from Escherichia coli code for a zinc and lead responsive two-component regulatory system (2001), J. Mol. Biol., 307, 93-105.
[Stoker 1989] Stoker, K.; Reijnders, W.N.; Oltmann, L.F.; Stouthamer, A.H. Initial cloning and sequencing of hydHG, an operon homologous to ntrBC and regulating the labile hydrogenase activity in Escherichia coli K-12 (1989), J. Bacteriol., 171, 4448-4456.
[Antoniewski 1990] Antoniewski, C.; Savelli, B.; Stragier, P. The spoIIJ gene, which regulates early developmental steps in Bacillus subtilis, belongs to a class of environmentally responsive genes (1990), J. Bacteriol., 172, 86-93.
[Perego 1989] Perego, M.; Cole, S.P.; Burbulys, D.; Trach, K.; Hoch, J.A. Characterization of the gene for a protein kinase which phosphorylates the sporulation-regulatory proteins Spo0A and Spo0F of Bacillus subtilis (1989), J. Bacteriol., 171, 6187-6196.
[Lapidus 1997] Lapidus, A.; Galleron, N.; Sorokin, A.; Ehrlich, S.D. Sequencing and functional annotation of the Bacillus subtilis genes in the 200 kb rrnB-dnaB region (1997), Microbiology, 143, 3431-3441.
[Seki 1988] Seki, T.; Yoshikawa, H.; Takahashi, H.; Saito, H. Nucleotide sequence of the Bacillus subtilis phoR gene (1988), J. Bacteriol., 170, 5935-5938.
[Fuhrer 1991] Fuhrer, D.K.; Ordal, G.W. Bacillus subtilis CheN, a homolog of CheA, the central regulator of chemotaxis in Escherichia coli (1991), J. Bacteriol., 173, 7443-7448.
[Klein 1993] Klein, C.; Kaletta, C.; Entian, K.D. Biosynthesis of the lantibiotic subtilin is regulated by a histidine kinase/response regulator system (1993), Appl. Environ. Microbiol., 59, 296-303.
[Sorokin 1993] Sorokin, A.; Zumstein, E.; Azevedo, V.; Ehrlich, S.D.; Serror, P. The organization of the Bacillus subtilis 168 chromosome region between the spoVA and serA genetic loci, based on sequence data (1993), Mol. Microbiol., 10, 385-395.
[Sun 1996] Sun, G.; Sharkova, E.; Chesnut, R.; Birkey, S.; Duggan, M.F.; Sorokin, A.; Pujic, P.; Ehrlich, S.D.; Hulett, F.M. Regulators of aerobic and anaerobic respiration in Bacillus subtilis (1996), J. Bacteriol., 178, 1374-1385.
[Kobayashi 1995] Kobayashi, K.; Shoji, K.; Shimizu, T.; Nakano, K.; Sato, T.; Kobayashi, Y. Analysis of a suppressor mutation ssb (kinC) of sur0B20 (spo0A) mutation in Bacillus subtilis reveals that kinC encodes a histidine protein kinase (1995), J. Bacteriol., 177, 176-182.
[LeDeaux 1995] LeDeaux, J.R.; Grossman, A.D. Isolation and characterization of kinC, a gene that encodes a sensor kinase homologous to the sporulation sensor kinases KinA and KinB in Bacillus subtilis (1995), J. Bacteriol., 177, 166-175.
[Winters 1996] Winters, P.; Caldwell, R.; Enfield, L.; Ferrari, E. The ampS-nprE (124 degrees-127 degrees) region of the Bacillus subtilis 168 chromosome: sequencing of a 27 kb segment and identification of several genes in the area (1996), Microbiology, 142, 3033-3037.
[Ingmer 1998] Ingmer, H.; Miller, C.A.; Cohen, S.N. Destabilized inheritance of pSC101 and other Escherichia coli plasmids by DpiA, a novel two-component system regulator (1998), Mol. Microbiol., 29, 49-59.
[Canellakis 1993] Canellakis, E.S.; Paterakis, A.A.; Huang, S.C.; Panagiotidis, C.A.; Kyriakidis, D.A. Identification, cloning, and nucleotide sequencing of the ornithine decarboxylase antizyme gene of Escherichia coli (1993), Proc. Natl. Acad. Sci. USA, 90, 7129-7133.
[Oudega 1997] Oudega, B.; Koningstein, G.; Rodrigues, L.; de Sales Ramon, M.; Hilbert, H.; Dusterhoft, A.; Pohl, T.M.; Weitzenegger, T. Analysis of the Bacillus subtilis genome: cloning and nucleotide sequence of a 62 kb region between 275 degrees (rrnB) and 284 degrees (pai) (1997), Microbiology, 143, 2769-2774.
[Trach 1993] Trach, K.A.; Hoch, J.A. Multisensory activation of the phosphorelay initiating sporulation in Bacillus subtilis: identification and sequence of the protein kinase of the alternate pathway (1993), Mol. Microbiol., 8, 69-79.
[Fabret 1998] Fabret, C.; Hoch, J.A. A two-component signal transduction system essential for growth of Bacillus subtilis: implications for anti-infective therapy (1998), J. Bacteriol., 180, 6375-6383.
[Fukuchi 2000] Fukuchi, K.; Kasahara, Y.; Asai, K.; Kobayashi, K.; Moriya, S.; Ogasawara, N. The essential two-component regulatory system encoded by yycF and yycG modulates expression of the ftsAZ operon in Bacillus subtilis (2000), Microbiology, 146, 1573-1583.
[Perna 2001] Perna, N.T.; Plunkett, G.; Burland, V.; Mau, B.; Glasner, J.D.; et al. Genome sequence of enterohaemorrhagic Escherichia coli O157:H7 (2001), Nature, 409, 529-533.
[Blattner 1997] Blattner, F.R.; Plunkett, G.; Bloch, C.A.; Perna, N.T.; et al. The complete genome sequence of Escherichia coli K-12 (1997), Science, 277, 1453-1474.
[Oshima 1996] Oshima, T.; Aiba, H.; Baba, T.; Fujita, K.; Hayashi, K.; Honjo, A.; et al. A 718-kb DNA sequence of the Escherichia coli K-12 genome corresponding to the 12.7-28.0 min region on the linkage map (1996), DNA Res., 3, 137-155.
[Itoh 1996] Itoh, T.; Aiba, H.; Baba, T.; Hayashi, K.; Inada, T.; Isono, K.; et al. A 460-kb DNA sequence of the Escherichia coli K-12 genome corresponding to the 40.1-50.0 min region on the linkage map (1996), DNA Res., 3, 379-392.
[Khorchid 2005] Khorchid, A.; Inouye, M.; Ikura, M. Structural characterization of Escherichia coli sensor histidine kinase EnvZ: the periplasmic C-terminal core domain is critical for homodimerization (2005), Biochem. J., 385, 255-264.
[Qin 2003] Qin, L.; Cai, S.; Zhu, Y.; Inouye, M. Cysteine-scanning analysis of the dimerization domain of EnvZ, an osmosensing histidine kinase (2003), J. Bacteriol., 185, 3429-3435.
[Cai 2003] Cai, S.J.; Khorchid, A.; Ikura, M.; Inouye, M. Probing catalytically essential domain orientation in histidine kinase EnvZ by targeted disulfide crosslinking (2003), J. Mol. Biol., 328, 409-418.
[Boyd 2000] Boyd, J.M. Localization of the histidine kinase PilS to the poles of Pseudomonas aeruginosa and identification of a localization domain (2000), Mol. Microbiol., 36, 153-162.
[Khorchid 2006] Khorchid, A.; Ikura, M. Bacterial histidine kinase as signal sensor and transducer (2006), Int. J. Biochem. Cell Biol., 38, 307-312.
[Lee 2008] Lee, J.; Tomchick, D.R.; Brautigam, C.A.; Machius, M.; Kort, R.; Hellingwerf, K.J.; Gardner, K.H. Changes at the KinA PAS-A dimerization interface influence histidine kinase function (2008), Biochemistry, 47, 4051-4064.
[Fukushima 2008] Fukushima, T.; Szurmant, H.; Kim, E.J.; Perego, M.; Hoch, J.A. A sensor histidine kinase co-ordinates cell wall architecture with cell division in Bacillus subtilis (2008), Mol. Microbiol., 69, 621-632.
[Etzkorn 2008] Etzkorn, M.; Kneuper, H.; Duennwald, P.; Vijayan, V.; Kraemer, J.; Griesinger, C.; Becker, S.; Unden, G.; Baldus, M. Plasticity of the PAS domain and a potential role for signal transduction in the histidine kinase DcuS (2008), Nat. Struct. Mol. Biol., 15, 1031-1039.
[Moore 2009] Moore, J.O.; Hendrickson, W.A. Structural analysis of sensor domains from the TMAO-responsive histidine kinase receptor TorS (2009), Structure, 17, 1195-1204.
[Kim 2010] Kim, Y.P.; Yeo, K.J.; Kim, M.H.; Kim, Y.C.; Jeon, Y.H. Structural characterization of the intra-membrane histidine kinase YbdK from Bacillus subtilis in DPC micelles (2010), Biochem. Biophys. Res. Commun., 391, 1506-1511.
[Filippou 2008] Filippou, P.S.; Kasemian, L.D.; Panagiotidis, C.A.; Kyriakidis, D.A. Functional characterization of the histidine kinase of the E. coli two-component signal transduction system AtoS-AtoC (2008), Biochim. Biophys. Acta, 1780, 1023-1031.
[Jacques 2008] Jacques, D.A.; Langley, D.B.; Jeffries, C.M.; Cunningham, K.A.; Burkholder, W.F.; Guss, J.M.; Trewhella, J. Histidine kinase regulation by a cyclophilin-like inhibitor (2008), J. Mol. Biol., 384, 422-435.
[Scheu 2008] Scheu, P.; Sdorra, S.; Liao, Y.F.; Wegner, M.; Basche, T.; Unden, G.; Erker, W. Polar accumulation of the metabolic sensory histidine kinases DcuS and CitA in Escherichia coli (2008), Microbiology, 154, 2463-2472.
[Cunningham 2009] Cunningham, K.A.; Burkholder, W.F. The histidine kinase inhibitor Sda binds near the site of autophosphorylation and may sterically hinder autophosphorylation and phosphotransfer to Spo0F (2009), Mol. Microbiol., 71, 659-677.
[Buelow 2010] Buelow, D.R.; Raivio, T.L. Three (and more) component regulatory systems - auxiliary regulators of bacterial histidine kinases (2010), Mol. Microbiol., 75, 547-566.
[Albanesi 2009] Albanesi, D.; Martin, M.; Trajtenberg, F.; Mansilla, M.C.; Haouz, A.; Alzari, P.M.; de Mendoza, D.; Buschiazzo, A. Structural plasticity and catalysis regulation of a thermosensor histidine kinase (2009), Proc. Natl. Acad. Sci. USA, 106, 16185-16190.
[Cheung 2009b] Cheung, J.; Hendrickson, W.A. Structural analysis of ligand stimulation of the histidine kinase NarX (2009), Structure, 17, 190-201.
[Affandi 2016] Affandi, T.; Issaian, A.V.; McEvoy, M.M. The structure of the periplasmic sensor domain of the histidine kinase CusS shows unusual metal ion coordination at the dimeric interface (2016), Biochemistry, 55, 5296-5306.
[Gudipaty 2014] Gudipaty, S.A.; McEvoy, M.M. The histidine kinase CusS senses silver ions through direct binding by its sensor domain (2014), Biochim. Biophys. Acta, 1844, 1656-1661.
[Shemesh 2013] Shemesh, M.; Chai, Y. A combination of glycerol and manganese promotes biofilm formation in Bacillus subtilis via histidine kinase KinD signaling (2013), J. Bacteriol., 195, 2747-2754.
[Eguchi 2014] Eguchi, Y.; Utsumi, R. Alkali metals in addition to acidic pH activate the EvgS histidine kinase sensor in Escherichia coli (2014), J. Bacteriol., 196, 3140-3149.
[Trajtenberg 2010] Trajtenberg, F.; Grana, M.; Ruetalo, N.; Botti, H.; Buschiazzo, A. Structural and enzymatic insights into the ATP binding and autophosphorylation mechanism of a sensor histidine kinase (2010), J. Biol. Chem., 285, 24892-24903.
[Ferris 2014] Ferris, H.U.; Coles, M.; Lupas, A.N.; Hartmann, M.D. Crystallographic snapshot of the Escherichia coli EnvZ histidine kinase in an active conformation (2014), J. Struct. Biol., 186, 376-379.
[Devi 2015] Devi, S.N.; Vishnoi, M.; Kiehler, B.; Haggett, L.; Fujita, M. In vivo functional characterization of the transmembrane histidine kinase KinC in Bacillus subtilis (2015), Microbiology, 161, 1092-1104.
[Fukushima 2011] Fukushima, T.; Furihata, I.; Emmins, R.; Daniel, R.A.; Hoch, J.A.; Szurmant, H. A role for the essential YycG sensor histidine kinase in sensing cell division (2011), Mol. Microbiol., 79, 503-522.
[Geiger 2017] Geiger, C.; Spiess, T.; Korn, S.; Koetter, P.; Entian, K. Specificity of subtilin-mediated activation of histidine kinase SpaK (2017), Appl. Environ. Microbiol., 83, e00781 .
[Bortolotti 2020] Bortolotti, A.; Vazquez, D.; Almada, J.; Inda, M.; Drusin, S.; Villalba, J.; Moreno, D.; Ruysschaert, J.; Cybulski, L. A transmembrane histidine kinase functions as a pH sensor (2020), Biomolecules, 10, 1183 .
[Sen 2017] Sen, H.; Aggarwal, N.; Ishionwu, C.; Hussain, N.; Parmar, C.; Jamshad, M.; Bavro, V.N.; Lund, P.A. Structural and functional analysis of the Escherichia coli acid-sensing histidine kinase EvgS (2017), J. Bacteriol., 199, e00310 .
[Bouillet 2020] Bouillet, S.; Wu, T.; Chen, S.; Stock, A.M.; Gao, R. Structural asymmetry does not indicate hemiphosphorylation in the bacterial histidine kinase CpxA (2020), J. Biol. Chem., 295, 8106-8117 .
[Sato 2017] Sato, T.; Takano, A.; Hori, N.; Izawa, T.; Eda, T.; Sato, K.; Umekawa, M.; Miyagawa, H.; Matsumoto, K.; Muramatsu-Fujishiro, A.; Matsumoto, K.; Matsuoka, S.; Hara, H. Role of the inner-membrane histidine kinase RcsC and outer-membrane lipoprotein RcsF in the activation of the Rcs phosphorelay signal transduction system in Escherichia coli (2017), Microbiology, 163, 1071-1080 .
[Mechaly 2017] Mechaly, A.E.; Soto Diaz, S.; Sassoon, N.; Buschiazzo, A.; Betton, J.M.; Alzari, P.M. Structural coupling between autokinase and phosphotransferase reactions in a bacterial histidine kinase (2017), Structure, 25, 939-944.e3 .